Reaction: ATP + (9S,13S,15Z)-12-Oxo-10,11-dihydrophyto-15-enoate + CoA <=> AMP + Diphosphate + OPC8-CoA
KEGG reaction R07887

Equation
ATP + (9S,13S,15Z)-12-Oxo-10,11-dihydrophyto-15-enoate + CoA <=> AMP + Diphosphate + OPC8-CoA

Compounds
- ATP (C00002, C10H16N5O13P3)
- CoA (C00010, C21H36N7O16P3S)
- Diphosphate (C00013, H4P2O7)
- AMP (C00020, C10H14N5O7P)
- (9S,13S,15Z)-12-Oxo-10,11-dihydrophyto-15-enoate (C04780, C18H30O3)
- OPC8-CoA (C16327, C39H64N7O18P3S)

Substrate-product pairs
- (9S,13S,15Z)-12-Oxo-10,11-dihydrophyto-15-enoate / OPC8-CoA (RC00014)

Pathways
- alpha-Linolenic acid metabolism (map00592)
- Metabolic pathways (map01100)
- Biosynthesis of secondary metabolites (map01110)

Modules
- Jasmonic acid biosynthesis (M00113)

Enzymes
- (EC 6.2.1.-)

Orthologs
- OPC-8:0 CoA ligase 1 (OPCL1, K10526): Arabidopsis AT1G20480, AT1G20490, AT1G20500, OPCL1, 4CL8

Cross-references
- RHEA: 54891
